MNXR163978: 4-hydroxyphenylalkanoate adenylyltransferase FadD29

Reaction: O-(S-19-(4-hydroxyphenyl)-nonadecanoylpantetheine-4'-phosphoryl)serine residue + diphosphate + AMP = a holo-[(phenol)carboxyphthiodiolenone synthase] + 19-(4-hydroxyphenyl)nonadecanoate + ATP
Mass and charge balanced.
Compounds:
- O-(S-19-(4-hydroxyphenyl)-nonadecanoylpantetheine-4'-phosphoryl)serine residue (MNXM1091426; chebi:133301), C39H65N3O10PS*2, charge -1, SMILES [*]N[C@@H](COP(=O)([O-])OCC(C)(C)[C@@H](O)C(=O)NCCC(=O)NCCSC(=O)CCCCCCCCCCCCCCCCCCC1=CC=C(O)C=C1)C([*])=O
- diphosphate (MNXM11; chebi:33019), HO7P2, charge -3, SMILES [H]OP(=O)([O-])OP(=O)([O-])[O-]
- AMP (MNXM728294; chebi:456215), C10H12N5O7P, charge -2, SMILES NC1=NC=NC2=C1N=CN2[C@@H]1O[C@H](COP(=O)([O-])[O-])[C@@H](O)[C@H]1O
- a holo-[(phenol)carboxyphthiodiolenone synthase] (MNXM162570; metacycM:PpsAE-PKS-Protein), C14H25N3O8PS*2, charge -1, SMILES [*]N[C@@H](COP(=O)([O-])OCC(C)(C)[C@@H](O)C(=O)NCCC(=O)NCCS)C([*])=O
- 19-(4-hydroxyphenyl)nonadecanoate (MNXM162734; chebi:91236), C25H41O3, charge -1, SMILES O=C([O-])CCCCCCCCCCCCCCCCCCC1=CC=C(O)C=C1
- ATP (MNXM3; chebi:30616), C10H12N5O13P3, charge -4, SMILES NC1=NC=NC2=C1N=CN2[C@@H]1O[C@H](COP(=O)([O-])OP(=O)([O-])OP(=O)([O-])[O-])[C@@H](O)[C@H]1O
EC numbers: 6.2.1.51 (4-hydroxyphenylalkanoate adenylyltransferase FadD29)

The same reaction in each source database:
- MetaCyc RXN-18537: ATP + 19-(4-hydroxyphenyl)nonadecanoate + a holo-[(phenol)carboxyphthiodiolenone synthase] => AMP + diphosphate + a 19-(4-hydroxyphenyl)-nonadecanoyl-[(phenol)carboxyphthiodiolenone synthase]
